GMFB (glia maturation factor, beta)
Signalling relations curated in SPIKE. Organism: Homo sapiens.

Interacts with: IKBKE (Y2H) [PMID 17145710]; MAPK14 (IP) [PMID 16189514]; TRAF6 (Y2H) [PMID 17145710]; GRB2 (Y2H) [PMID 17145710]